Organism: Yersinia pestis

Sub-pathway: 5-amino-1-(5-phospho-D-ribosyl)imidazole-4-carboxamide from 5-amino-1-(5-phospho-D-ribosyl)imidazole-4-carboxylate
Step 1 of 2: Phosphoribosylaminoimidazole-succinocarboxamide synthase, gene purC (YPO3059), UniProt Q8ZCD2, EC 6.3.2.6
  5-amino-1-(5-phospho-D-ribosyl)imidazole-4-carboxylate + L-aspartate + ATP = (2S)-2-[5-amino-1-(5-phospho-beta-D-ribosyl)imidazole-4-carboxamido]succinate + ADP + phosphate + 2 H(+) [RHEA:22628]
  Evidence for the pathway: by sequence model

Sub-pathway: 5-formamido-1-(5-phospho-D-ribosyl)imidazole-4-carboxamide from 5-amino-1-(5-phospho-D-ribosyl)imidazole-4-carboxamide (10-formyl THF route)
Step 1 of 1: Bifunctional purine biosynthesis protein PurH, gene purH (YPO3728), UniProt Q8ZAR3, EC 2.1.2.3, 3.5.4.10
  (6R)-10-formyltetrahydrofolate + 5-amino-1-(5-phospho-beta-D-ribosyl)imidazole-4-carboxamide = 5-formamido-1-(5-phospho-D-ribosyl)imidazole-4-carboxamide + (6S)-5,6,7,8-tetrahydrofolate [RHEA:22192]
  IMP + H2O = 5-formamido-1-(5-phospho-D-ribosyl)imidazole-4-carboxamide [RHEA:18445]
  Evidence for the pathway: by sequence model

Sub-pathway: IMP from 5-formamido-1-(5-phospho-D-ribosyl)imidazole-4-carboxamide
Step 1 of 1: Bifunctional purine biosynthesis protein PurH, gene purH (YPO3728), UniProt Q8ZAR3, EC 2.1.2.3, 3.5.4.10
  (6R)-10-formyltetrahydrofolate + 5-amino-1-(5-phospho-beta-D-ribosyl)imidazole-4-carboxamide = 5-formamido-1-(5-phospho-D-ribosyl)imidazole-4-carboxamide + (6S)-5,6,7,8-tetrahydrofolate [RHEA:22192]
  IMP + H2O = 5-formamido-1-(5-phospho-D-ribosyl)imidazole-4-carboxamide [RHEA:18445]
  Evidence for the pathway: by sequence model

Sub-pathway: N(1)-(5-phospho-D-ribosyl)glycinamide from 5-phospho-alpha-D-ribose 1-diphosphate
Step 2 of 2: Phosphoribosylamine--glycine ligase, gene purD (YPO3729), UniProt Q8ZAR2, EC 6.3.4.13
  5-phospho-beta-D-ribosylamine + glycine + ATP = N(1)-(5-phospho-beta-D-ribosyl)glycinamide + ADP + phosphate + H(+) [RHEA:17453]
  Cofactors: Mg(2+), Mn(2+)
  Evidence for the pathway: by sequence model

Sub-pathway: N(2)-formyl-N(1)-(5-phospho-D-ribosyl)glycinamide from N(1)-(5-phospho-D-ribosyl)glycinamide (formate route)
Step 1 of 1: Formate-dependent phosphoribosylglycinamide formyltransferase, gene purT (YPO1775), UniProt Q7CHW4, EC 6.3.1.21
  N(1)-(5-phospho-beta-D-ribosyl)glycinamide + formate + ATP => N(2)-formyl-N(1)-(5-phospho-beta-D-ribosyl)glycinamide + ADP + phosphate + H(+) [RHEA:24829]
  Evidence for the pathway: by sequence model

Sub-pathway: 5-amino-1-(5-phospho-D-ribosyl)imidazole from N(2)-formyl-N(1)-(5-phospho-D-ribosyl)glycinamide
Step 1 of 2: Phosphoribosylformylglycinamidine synthase, gene purL (YPO2921), UniProt Q8ZCQ2, EC 6.3.5.3
  N(2)-formyl-N(1)-(5-phospho-beta-D-ribosyl)glycinamide + L-glutamine + ATP + H2O = 2-formamido-N(1)-(5-O-phospho-beta-D-ribosyl)acetamidine + L-glutamate + ADP + phosphate + H(+) [RHEA:17129]
  Location: Cytoplasm
  Evidence for the pathway: by sequence model
Step 2 of 2: Phosphoribosylformylglycinamidine cyclo-ligase, gene purM (YPO2828), UniProt Q8ZCX8, EC 6.3.3.1
  2-formamido-N(1)-(5-O-phospho-beta-D-ribosyl)acetamidine + ATP = 5-amino-1-(5-phospho-beta-D-ribosyl)imidazole + ADP + phosphate + H(+) [RHEA:23032]
  Location: Cytoplasm
  Evidence for the pathway: by sequence model

Pathway: IMP biosynthesis via de novo pathway (purine metabolism) in Yersinia pestis.
